mTOR Signalling Pathway: A Potential Therapeutic Target for Ocular Neurodegenerative Diseases
mTOR Signalling Pathway: A Potential Therapeutic Target for Ocular Neurodegenerative Diseases. Yipin Wang, et al. Antioxidants (Basel). 2022 Jul;11(7):1304. PMC9311918, F1

The common mTOR signalling pathway in ocular neurodegenerative diseases. Abbreviations: AMP’, 5’ adenosine monophosphate-activated protein kinase; ATF4, activating transcription factor 4; ATG, autophagy-regulating protease; BNIP3L, adenovirus E1B 19 kDa protein-interacting protein 3-like; CHOP, C/EBP homologous protein; ER, endoplasmic reticulum; HIF-1α, hypoxia-inducible factor 1-alpha; HO-1, heme oxygenase-1; mTORC1, mammalian target of rapamycin complex 1; Nrf2, nuclear factor-erythroid factor 2-related factor 2; PERK, protein kinase R (PKR)-like endoplasmic reticulum kinase; PI3K, phosphoinositide 3-kinase; PINK1, PTEN-induced kinase 1; REDD1, regulated in development and DNA damage responses 1; Rheb, ras homolog enriched in brain; ROS, reactive oxygen species; TFEB, transcription factor EB; TSC, tuberous sclerosis complex; ULK1, unc-51-like kinase 1; VPS34, vacuolar protein sorting 34.

Text mining of the figure suggests these Homo sapiens genes: ATF4, BAX, TFEB, TSC2, TSC1, RHEB, ATG14, ATG13, BNIP3L, PINK1
